CCL13 (MCP-4)
Organism: Homo sapiens

Receptors in cell-cell communication lists:
1. CCR1 (C-C chemokine receptor type 1): listed by Kirouac 2010